Curated chemical-gene interactions, Comparative Toxicogenomics Database
Organism: Homo sapiens

Effects on cell and tissue processes:
- [sodium arsenite affects carboxylic acid metabolic process] which results in increased abundance of the compound, in Hep G2 Cells (PMID 38734222)

Compound: sertraline carbamoyl-O-glucuronide (MeSH C059850)
